Il23r (MGI:MGI:2181693)
Organism: Mus musculus
Type: Gene Ontology causal activity model

Annotated activities:
- Il23r has interleukin-23 binding [sequence orthology: PMID 12023369]
- Il23r has interleukin-23 receptor activity [sequence orthology: PMID 12023369]
- Il23r acts causally upstream of or within leukocyte mediated immunity [sequence orthology: PMID 12023369]
- Il23r acts causally upstream of or within cytokine-mediated signaling pathway [sequence orthology: PMID 12023369]
- Il23r acts causally upstream of or within cell surface receptor signaling pathway via JAK-STAT [sequence orthology: PMID 12023369]
Other statements:
- Il23r (located in plasma membrane) [sequence orthology: PMID 12023369]
- Il23r (part of signaling receptor complex) [sequence orthology: PMID 23382219]